# early endosome membrane
Organism: Homo sapiens
Source: Ramilowski location, location

Members (59):
1. APPL1, APPL2, ATP9A, CFTR, CLCN3, CLCN4, CLVS1, CLVS2, EEA1, EHD1, EHD4, EPHB1, EPS15, HGS, HPS6, HSD17B6, INPP5B, KIAA0319, KIF16B, LAMP5, MARCHF1, MARCHF3, MARCHF8, MMGT1, MTMR2, NTRK1, OCRL, PLA2G4B, PML, RAB14, RAB21, RAB5A, RAB5B, RAB5C, RBSN, REP15, RUFY1, SH3GL1, SH3GL3, SNX1, SNX13, SNX16, SNX2, SNX27, SNX4, SNX5, SNX6, SNX8, STAM, STAM2
2. STX7, SYNDIG1, TICAM2, TMEM165, WASHC1, WASHC2C, ZFYVE16, ZFYVE28, ZFYVE9